# LexA regulon

Organism: Burkholderia thailandensis E264
Source: CollecTF

Repressed targets (5):
- lexA (BTH_I2481), transcriptional repressor LexA: site CTGTATTTTTATACAG at NC_007651.1:2839880-2839895, Consensus search, RNA-Seq, PMID 23872555
- dinB (BTH_I1859), DNA polymerase IV: site CTGTGTTTTTGTACAG at NC_007651.1:2097789-2097804, Consensus search, RNA-Seq, PMID 23872555
Operon BTH_I0643 to BTH_I0644
  - recA (BTH_I0643), recombinase RecA: site CTGTTTTTTTATACAG at NC_007651.1:740771-740786, Consensus search, RNA-Seq, PMID 23872555
  - recX (BTH_I0644), recombination regulator RecX
- BTH_RS14445 (BTH_I0445), error-prone DNA polymerase: site CTGGTTCGACGGCCAG at NC_007651.1:488948-488963, Consensus search, RNA-Seq, PMID 23872555

Regulator gene: Q2SVP7, transcriptional repressor LexA
